Regulon: Btr regulon
Species: Bacillus subtilis subsp. subtilis str. 168
Database: RegPrecise 3
Biological process: Iron homeostasis
Effector: Bacillibactin; Fe-Bacillibactin
Regulator family: AraC
Regulator locus tag: BSU01640
Regulog: Btr - Bacillales
Regulator type: Transcription factor
Regulation mode: activator
Size: 4 genes in 1 operons
Method: comparative genomics reconstruction; positions are relative to the first gene's start codon

Regulated operons:
Operon feuA-feuB-feuC-ybbA
  Site: TCCATGA-(15)-TCCATGG at -97 (score 8)
  feuA (BSU01630): Ferric?bacillibactin ABC transporter substrate-binding protein
  feuB (BSU01620): Ferric?bacillibactin ABC transporter permease
  feuC (BSU01610): Ferric?bacillibactin ABC transporter permease
  ybbA (BSU01600): Putative iron-chelator esterase
